Regulog: IscR - Comamonadaceae
Species: Comamonadaceae
Database: RegPrecise 3
Biological process: Iron-sulfur cluster biogenesis
Effector: Iron-sulfur cluster redox state
Regulator family: Rrf2
Regulator type: Transcription factor
Regulation mode: activator (repressor)
Genomes: Acidovorax sp. JS42 (7 genes); Polaromonas sp. JS666 (7 genes); Rhodoferax ferrireducens DSM 15236 (7 genes); Polaromonas naphthalenivorans CJ2 (7 genes); Verminephrobacter eiseniae EF01-2 (7 genes); Leptothrix cholodnii SP-6 (7 genes); Acidovorax avenae subsp. citrulli AAC00-1 (7 genes); Delftia acidovorans SPH-1 (7 genes); Comamonas testosteroni KF-1 (7 genes); Methylibium petroleiphilum PM1 (7 genes); Variovorax paradoxus S110 (7 genes)
Most common sites: TTACCCGACAAAATTGATGGGGAAT, TTACCCGATAAAATTAATAGGGATT, ATACTTGTCTCAAATACTCAAGAAA, ATACTTGACGAAAACAGTCAGGAAC, TTACCCGAGTAAATTACTTGGTTTC, ATACTCAACTATATTAGTCAAGTAA

Regulated gene orthologs, most conserved first:
- iscR (Iron-sulfur cluster regulator IscR): 11 of 11 genomes (Ajs_2145, Bpro_2177, Rfer_2176, Pnap_2291, Veis_2372, Lcho_1048, Aave_2442, Daci_4000, CtesDRAFT_1260, Mpe_A2263, Vapar_2141)
- iscS (Cysteine desulfurase (EC 2.8.1.7), IscS subfamily): 11 of 11 genomes (Ajs_2144, Bpro_2178, Rfer_2177, Pnap_2290, Veis_2373, Lcho_1047, Aave_2443, Daci_3999, CtesDRAFT_1261, Mpe_A2262, Vapar_2142)
- iscU (Iron-sulfur cluster assembly scaffold protein IscU): 11 of 11 genomes (Ajs_2143, Bpro_2179, Rfer_2178, Pnap_2289, Veis_2374, Lcho_1046, Aave_2444, Daci_3998, CtesDRAFT_1262, Mpe_A2261, Vapar_2143)
- iscA (Iron binding protein IscA for iron-sulfur cluster assembly): 11 of 11 genomes (Ajs_2142, Bpro_2180, Rfer_2179, Pnap_2288, Veis_2375, Lcho_1045, Aave_2445, Daci_3997, CtesDRAFT_1263, Mpe_A2260, Vapar_2144)
- hscB (Chaperone protein HscB): 11 of 11 genomes (Ajs_2141, Bpro_2181, Rfer_2180, Pnap_2287, Veis_2376, Lcho_1044, Aave_2446, Daci_3996, CtesDRAFT_1264, Mpe_A2259, Vapar_2145)
- hscA (Chaperone protein HscA): 11 of 11 genomes (Ajs_2140, Bpro_2182, Rfer_2181, Pnap_2286, Veis_2377, Lcho_1043, Aave_2447, Daci_3995, CtesDRAFT_1265, Mpe_A2258, Vapar_2146)
- fdx (ferredoxin, 2Fe-2S type, ISC system): 11 of 11 genomes (Ajs_2139, Bpro_2183, Rfer_2182, Pnap_2285, Veis_2378, Lcho_1042, Aave_2448, Daci_3994, CtesDRAFT_1266, Mpe_A2257, Vapar_2147)
